A KEGG ortholog group

## Reactions catalysed
  Oxidized ceramide <=> Dihydroceramide (R13564)

## Pathways
  Sphingolipid metabolism (map00600)
  Metabolic pathways (map01100)

The ortholog described above: ceramide reductase
KEGG ortholog K28561
Symbol: cerR
EC: 1.-.-.-

## Cross-references
  COG: COG0451

## References
  Stankeviciute G et al. Convergent evolution of bacterial ceramide synthesis. Nat Chem Biol 18:305-312 (2022) PMID:34969973
